A lipid-related gene of Macaca mulatta (LIPID MAPS Proteome Database).

The entry described above is ALG3, dolichyl-P-Man:Man(5)GlcNAc(2)-PP-dolichyl mannosyltransferase-like (Macaca mulatta).